MNXR206109: reaction in the MetaNetX namespace

Reaction: menaquinol-8 (MNXM1368770) [side 1] + N2 (MNXM51036) [side 2] + H2O (WATER) [side 2] = menaquinone-8 (MNXM1370054) [side 1] + Nitrous oxide (MNXM1372800) [side 2]
Not balanced or not checked. Transport between compartments.
Compounds:
- menaquinol-8 (MNXM1368770; chebi:61684), C51H74O2, charge 0, SMILES CC(C)=CCC/C(C)=C/CC/C(C)=C/CC/C(C)=C/CC/C(C)=C/CC/C(C)=C/CC/C(C)=C/CC/C(C)=C/CC1=C(C)C(O)=C2C=CC=CC2=C1O
- N2 (MNXM51036; chebi:17997), N2, charge 0, SMILES N#N
- H2O (WATER; mnx:WATER), H2O, charge 0, SMILES [H]O[H]
- menaquinone-8 (MNXM1370054; chebi:44027), C51H72O2, charge 0, SMILES CC(C)=CCC/C(C)=C/CC/C(C)=C/CC/C(C)=C/CC/C(C)=C/CC/C(C)=C/CC/C(C)=C/CC/C(C)=C/CC1=C(C)C(=O)C2=C(C=CC=C2)C1=O
- Nitrous oxide (MNXM1372800; vmhM:n2o), H2N2O, charge 0, SMILES [H][N]N([H])[O]

The same reaction in each source database:
- VMH N2Ormq: Menaquinone 8 [cytosol] + Nitrous oxide [extracellular] => Water [extracellular] + Menaquinol 8 [cytosol] + Nitrogen [extracellular]
- VMH N2Ormqpp: Menaquinone 8 [cytosol] + Nitrous oxide [periplasm] => Water [periplasm] + Menaquinol 8 [cytosol] + Nitrogen [periplasm]
